Pathway: glycerol degradation via glycerol kinase pathway
Organism: Corynebacterium glutamicum (strain R)

Class: Polyol metabolism

Sub-pathway: sn-glycerol 3-phosphate from glycerol
Step 1 of 1: Glycerol kinase, gene glpK (cgR_2778), UniProt A4QHT1, EC 2.7.1.30
  glycerol + ATP = sn-glycerol 3-phosphate + ADP + H(+) [RHEA:21644]
  Regulation: Inhibited by fructose 1,6-bisphosphate (FBP).
  Function: Key enzyme in the regulation of glycerol uptake and metabolism. Catalyzes the phosphorylation of glycerol to yield sn-glycerol 3-phosphate.
  Evidence for the pathway: by sequence model
